Automatic matches of the figure's words to Homo sapiens gene names (unchecked): NDUFAB1, MCAT, VCAN

Caption: Rhamnolipid biosynthesis pathway in P. putida. All enzymatic steps required for the synthesis of essential precursors including host-intrinsic enzymes and exogenous RhlA and RhlB are shown. *) Annotated in P. putida as XanA [].
Paper: Growth independent rhamnolipid production from glucose using the non-pathogenic Pseudomonas putida KT2440. Andreas Wittgens, et al. Microb Cell Fact. 2011;10:80-80. PMC3258213, F1
Pathway figure: Rhamnolipid biosynthesis pathway in P
